Reaction: uridine(2634) in 25S rRNA + S-adenosyl-L-methionine = N(3)-methyluridine(2634) in 25S rRNA + S-adenosyl-L-homocysteine
Not balanced or not checked.
Compounds:
- uridine(2634) in 25S rRNA (MNXM1090095; rheaG:10395)
- S-adenosyl-L-methionine (MNXM1363767; chebi:59789), C15H23N6O5S, charge 1, SMILES C[S+](CC[C@H]([NH3+])C(=O)[O-])C[C@H]1O[C@@H](N2C=NC3=C2N=CN=C3N)[C@H](O)[C@@H]1O
- N(3)-methyluridine(2634) in 25S rRNA (MNXM1090096; rheaG:10396)
- S-adenosyl-L-homocysteine (MNXM1102167; chebi:57856), C14H20N6O5S, charge 0, SMILES NC1=NC=NC2=C1N=CN2[C@@H]1O[C@H](CSCC[C@H]([NH3+])C(=O)[O-])[C@@H](O)[C@H]1O

The same reaction in each source database:
- Rhea: uridine(2634) in 25S rRNA + S-adenosyl-L-methionine = N(3)-methyluridine(2634) in 25S rRNA + S-adenosyl-L-homocysteine + H(+)

Names: 25S rRNA (uracil(2634)-N(3))-methyltransferase
EC numbers: 2.1.1.313 (25S rRNA (uracil(2634)-N(3))-methyltransferase)
Source identifiers: Rhea 43188
MetaNetX MNXR168289
